Organism: Homo sapiens

Regulation collected from pathway and interaction resources:
- CDX2 (Homeobox protein CDX-2) induces transcription of [this gene product] [ARACNe-GTEx, DoRothEA-A, ExTRI, IntAct, NTNU.Curated, SIGNOR, TRRUST, DoRothEA confidence A; PMID 22326557]
- hsa-miR-155-5p targets the mRNA of [this gene product] [miRTarBase; PMID 31877411]
- Binding partners, no direction known: GCG [HINT, HPRD; PMID 11278902, 7340337]; [this gene product] [HINT, HPRD; PMID 11301339, 36261433]; MEP1B [HINT, HPRD; PMID 8262185, 8760356]

Intercellular roles and location: cell surface, cell surface enzyme, ecm, ecm regulator, extracellular, plasma membrane transmembrane, transmembrane

Target: MEP1A
Identifier: Q16819
Protein name: Meprin A subunit alpha